Protein: TAL1 (TAL bHLH transcription factor 1, erythroid differentiation factor)
Species: Homo sapiens
Database: PhosphoSitePlus regulatory sites
Protein type: DNA-binding; Oncoprotein; Transcription factor
UniProt: P17542

Modified sites with a known effect (3):
- T90 phosphorylation: EARHRVPtTELCRPP | function: protein degradation; molecular association, regulation; ubiquitination | process: translation, induced | protein binding: CHIP (induced) | PMID 15930267; 19406989
- S122 phosphorylation: DGRMVQLsPPALAAP | function: protein degradation | PMID 11904294
- S172 phosphorylation: NRVKRRPsPYEMEIT | function: molecular association, regulation | process: transcription, induced | protein binding: LSD1 (disrupted) | PMID 22310283
